Possible Homo sapiens genes, matched automatically to the figure's text: CD80, CD86, CD28

Caption: Signaling pathway of CTLA-4. The dendritic cell identifies antigens in the microenvironment and, with the help of the major histocompatibility complex (MHC), presents these antigens to inactive T lymphocytes, initiating the activation process (A). The first step occurs when the MHC binds to the T-cell receptor (TCR). After this binding, surface proteins of the CD80/86 family on dendritic cells bind to the CD28 receptor on T lymphocytes, promoting increased cell proliferation, enhancing cytokine production, and combating tumor melanocytes. During activation, CTLA-4, initially stored in vesicles within the cytoplasm, is released, becomes a receptor, and binds with higher affinity than CD28 to the CD80/86 family proteins (B). This binding leads to the inactivation and apoptosis of T lymphocytes, allowing tumor melanocytes to survive, as lymphocytes do not target them, blocking T-lymphocyte activation from the binding of melanocytes to antigen-presenting cells (C). By binding to tumor melanocytes, the dendritic cell prevents the antigen from being presented to T lymphocytes, thus inhibiting T-lymphocyte activation. As a result, the tumor melanocyte evades the immune system’s response
Paper: Association of Cytotoxic T-Lymphocyte Antigen-4 (CTLA-4) Genetic Variants with Risk and Outcome of Cutaneous Melanoma. Ana Maria Castro Ferreira, et al. Int J Mol Sci. 2024 Nov;25(22). PMC11594856, F1
Pathway figure: Signaling pathway of CTLA-4
